MNXR169971: reaction in the MetaNetX namespace

Reaction: UDP (MNXM1102128) + H(+) (MNXM1) + lithocholoyl-3-O-(beta-D-glucuronate) (MNXM738741) = UDP-alpha-D-glucuronate (MNXM1104890) + lithocholate (MNXM741060)
Mass and charge balanced.

The same reaction in each source database:
- Rhea 53028: lithocholate + UDP-alpha-D-glucuronate = lithocholoyl-3-O-(beta-D-glucuronate) + UDP + H(+)
